Organism: Homo sapiens

Regulation collected from pathway and interaction resources:
STAT3 (Signal transducer and activator of transcription 3) induces transcription of [this gene product] [ExTRI, NTNU.Curated; PMID 18245483, 20516069]
Binding partners, no direction known: APP [HINT, InnateDB; PMID 21832049, 33961781]; MUS81 [BioGRID, DIP, HINT, HPRD, IntAct, Lit-BM-17, SPIKE; PMID 12721304, 18413719, 21962513, 29738624, 19017809, 12686547, 14617801, 17289582, 19596236, 24733841, 25319828, 28575661, 33961781, 19363487, 25224045, 16189514, 18469862]; SLX4 [HINT, IntAct; PMID 19595721, 19596235, 19596236, 37059091]

Intercellular roles and location: intracellular

Target: EME1
Identifier: Q96AY2
Protein name: Structure-specific endonuclease subunit EME1